Crotoxin complex, aCA1/2/4-bCA1-CBc variant
Organism: Crotalus durissus terrificus
Complex Portal accession: CPX-7302
Assembly: Heterotetramer

Class I, beta-neurotoxin, composed of an acidic, non-toxic and non-enzymatic subunit (CA), and a basic, weakly toxic, phospholipase A2 protein (CB). The neurotoxin causes paralysis by both pre- and postsynaptic blocking of acetylcholine signalling. The CA subunit increases the lethal potency of the uncomplexed CB subunit by enabling the toxin to reach the specific protein crotoxin receptor at the neuromuscular junction.

Properties: Class I complex variants, composed of CBb, CBc, CBd with any of the CA isoforms, contain very stable complexes (half-life 10-20 min, Kd = 4.5 nM) of high toxicity and low PLA2 activity. The noncovalent complex is stabilized by numerous hydrophobic contacts, seven intermolecular polar contacts and a chloride binding site. Both the alpha- and beta-chain of CA2 contribute to the buried surface interface with the CB subunit.

Gene Ontology: phospholipase A2 activity (GO:0004623); extracellular region (GO:0005576); toxin activity (GO:0090729)

Components:
calcium(2+) (CHEBI:29108), 1 copy
Phospholipase A2 homolog crotoxin acid subunit CA, UniProt P08878-PRO_0000022854, 1 copy
Phospholipase A2 homolog crotoxin acid subunit CA, UniProt P08878-PRO_0000022858, 1 copy
Phospholipase A2 homolog crotoxin acid subunit CA, UniProt P08878-PRO_0000420454, 1 copy
Phospholipase A2 crotoxin basic subunit CBc, UniProt P62022, 1 copy

Evidence: biological system reconstruction evidence based on paralogy evidence used in manual assertion (ECO:0005546)
References: PMID 20109480, PMID 21787789, PMID 8513799